MNXR203784: reaction in the MetaNetX namespace

Reaction: AH2 (MNXM1105763) + 3,3'-diiodo-L-thyronine (MNXM732211) = iodide (MNXM1371248) + 3'-iodo-L-thyronine (MNXM1371319) + A (MNXM35)
Not balanced or not checked.
Compounds:
- AH2 (MNXM1105763; chebi:17499), H4*, charge 0, SMILES [H][*]([H])([H])[H]
- 3,3'-diiodo-L-thyronine (MNXM732211; chebi:176514), C15H13I2NO4, charge 0, SMILES [NH3+][C@@H](CC1=CC(I)=C(OC2=CC=C(O)C(I)=C2)C=C1)C(=O)[O-]
- iodide (MNXM1371248; chebi:16382), I, charge -1, SMILES [I-]
- 3'-iodo-L-thyronine (MNXM1371319; chebi:232695), C15H14INO4, charge 0, SMILES [NH3+][C@@H](CC1=CC=C(OC2=CC=C(O)C(I)=C2)C=C1)C(=O)[O-]
- A (MNXM35; chebi:13193), H4*, charge 0, SMILES [H][*]([H])([H])[H]

The same reaction in each source database:
- Rhea 83779: 3'-iodo-L-thyronine + iodide + A + H(+) = 3,3'-diiodo-L-thyronine + AH2
